Organism: Homo sapiens

Complexes listed under this subunit:
1. [this subunit] x2 [PDB; PDB:3eqp, PDB:7kp6, PDB:1u4d, PDB:1u54, PDB:8hmt, PDB:3eqr, PDB:4ewh, PDB:4hzr]

Subunit: TNK2